Ligand: quisinostat
Type: synthetic organic

Targets:
1. histone deacetylase 1 [HDAC1] (inhibitor, inhibition; pIC50 10.0; human; PMID 19861438)
2. histone deacetylase 10 [HDAC10] (inhibitor, inhibition; pIC50 9.3; human; PMID 19861438)
3. histone deacetylase 11 [HDAC11] (inhibitor, inhibition; pIC50 9.4; human; PMID 19861438)
4. histone deacetylase 2 [HDAC2] (inhibitor, inhibition; pIC50 9.5; human; PMID 19861438)
5. histone deacetylase 3 [HDAC3] (inhibitor, inhibition; pIC50 8.3; human; PMID 19861438)
6. histone deacetylase 4 [HDAC4] (inhibitor, inhibition; pIC50 9.2; human; PMID 19861438)
7. histone deacetylase 5 [HDAC5] (inhibitor, inhibition; pIC50 8.4; human; PMID 19861438)
8. histone deacetylase 6 [HDAC6] (inhibitor, inhibition; pIC50 7.1; human; PMID 19861438)
9. histone deacetylase 7 [HDAC7] (inhibitor, inhibition; pIC50 6.9; human; PMID 19861438)
10. histone deacetylase 8 [HDAC8] (inhibitor, inhibition; pIC50 8.4; human; PMID 19861438)
11. histone deacetylase 9 [HDAC9] (inhibitor, inhibition; pIC50 7.5; human; PMID 19861438)
12. Plasmodium falciparum histone deacetylase 1 [HDAC1] (pEC50 8.3; plasmodium falciparum 3d7; SYBR Green I assay (72 hours); PMID 33311461)
13. Plasmodium falciparum histone deacetylase 1 (pEC50 8.1; plasmodium falciparum dd2; SYBR Green I assay (72 hours); PMID 33311461)